TXLNG (Homo sapiens): relations recorded in Comparative Toxicogenomics Database
This database curates links between chemicals and genes. Its gene-to-gene pairs are inferred by rule, often only because both genes are linked to the same chemical, so the cited papers may not show a direct effect.

TXLNG has its expression controlled by INS [PMID 28628672].
TXLNG has its state changed by OGA.
TXLNG is affected by 17beta-estradiol [PMID 31614463]; 2-palmitoylglycerol [PMID 37199045]; 3-isobutyl-1-methyl-7H-xanthine [PMID 28628672]; FR900359 [PMID 37730182]; aflatoxin B1 [PMID 30157460]; all-trans-retinoic acid [PMID 33167477]; aristolochic acid A [PMID 33212167]; atrazine [PMID 22378314]; benzo[a]pyrene diol epoxide I [PMID 19150397]; bisphenol F [PMID 28628672]; caffeine [PMID 35688186]; copper(II) sulfate [PMID 19549813]; coumarin [PMID 35688186]; cylindrospermopsin [PMID 24921660]; dexamethasone [PMID 28628672]; doxorubicin [PMID 29803840]; enzyme inhibitor [PMID 23301498]; ethyl methanesulfonate [PMID 23649840]; gold molecular entity [PMID 34973136]; hydrogen peroxide [PMID 20044591]; indometacin [PMID 28628672]; ketoconazole [PMID 36621641]; perfluorononanoic acid [PMID 32588087]; potassium chromate [PMID 22714537]; ribonucleotide.
TXLNG is affected by sunitinib [PMID 31533062]; valproic acid [PMID 29154799].